ENO2 (Homo sapiens): relations recorded in KEGG
Pathway Commons derived these pairs by rule from the database's reactions. Any PMIDs belong to those reactions, and may not test the pair.

ENO2 catalyses a step that precedes the step catalysed by NANS [PMID 5939, 2045099, 2462567, 3208766, 3529090, 4413246 and 4 more].